mstnb (ZFIN:ZDB-GENE-990415-165)
GO-CAM causal activity model. Organism: Danio rerio.

Annotated activities:
- mstnb has growth factor activity [direct assay: PMID 15042708]
- mstnb acts causally upstream of or within negative regulation of cardiac muscle myoblast proliferation [mutant phenotype: PMID 29196619]
- mstnb acts causally upstream of or within immune response [mutant phenotype: PMID 29175471]
- mstnb acts causally upstream of or within negative regulation of growth rate [direct assay: PMID 15042708]
- mstnb acts causally upstream of or within skeletal muscle tissue development [direct assay: PMID 19517013]
- mstnb acts causally upstream of or within ventricular trabecula myocardium morphogenesis [mutant phenotype: PMID 29196619]
- mstnb acts causally upstream of or within regulation of muscle hyperplasia [mutant phenotype: PMID 29175471]
- mstnb acts causally upstream of or within muscle organ development [direct assay: PMID 15042708]
- mstnb acts causally upstream of or within negative regulation of skeletal muscle tissue development [mutant phenotype: PMID 27458428]